1-O-(13-methyltetradecyl)-2-(13-methyltetradecanoyl)-sn-glycero-3-phosphoethanolamine (cpd38638) in ModelSEED biochemistry

formula C35H72NO7P, charge 0; SMILES CC(C)CCCCCCCCCCCCOC[C@H](COP(=O)([O-])OCC[NH3+])OC(=O)CCCCCCCCCCCC(C)C; InChIKey MVNNGAYHEUJLNG-UUWRZZSWSA-N

Synonyms: 1-O-(13-methyltetradecyl)-2-O-(13-methyltetradecanoyl)glycero-3-phosphatidylethanolamine; 1-O-isopentadecyl-2-isopentadecanoyl-sn-glycero-3-phosphoethanolamine zwitterion; AEPE; PE-(O-i15:0/i15:0) zwitterion; Phosphoethanolamine-(O-i15:0/i15:0) zwitterion

MetaCyc CPD-25311; ChEBI 145179

Consumed in:
- O2 + 2 H+ + 1-O-(13-methyltetradecyl)-2-(13-methyltetradecanoyl)-sn-glycero-3-phosphoethanolamine + 2 Fe(II)-[cytochrome b5] <=> 2 H2O + 1-O-(1Z-13-methyltetradecenyl)-2-(13-methyltetradecanoyl)-sn-glycero-3-phosphoethanolamine + 2 Fe(III)-[cytochrome b5] (rxn55166)
- O2 + 2 H+ + 2 FERROCYTOCHROME-B5 + 1-O-(13-methyltetradecyl)-2-(13-methyltetradecanoyl)-sn-glycero-3-phosphoethanolamine <=> 2 H2O + 2 FERRICYTOCHROME-B5 + 1-O-(1Z-13-methyltetradecenyl)-2-(13-methyltetradecanoyl)-sn-glycero-3-phosphoethanolamine (rxn58098)